SynGO synapse annotation of Chrna9
GO-CAM causal activity model. Organism: Rattus norvegicus.
Rationale: Fig.4 "α-Bungarotoxin (α-Bgtx) labeling of nAChR α9 and α10 in cochlear tissues and cultured cells" At P10 VAChT labeled presynaptic terminals overlap extensively with alpha-Bgtx staining. In cochlear hair cells the alphya-Btx staining is mediated by alpha9/alpha10 heteromeric nAHCRs. Rapsyn, a component of the muscle postsynaptic specialization, binds and mediates aggregation of alpha-Bgtx (=alpha9/alpha10 heteromeric nAHCRs) in non-neuronal cells. This is another indirect indication of localization of alpha9/alpha10 heteromeric nAHCRs to the cholinergic postsynaptic specialization. - Based on the known transmembrane topology of the protein, the "integral component of ... membrane" term was chosen.. Experimental description: "...we first investigated α-Bgtx labeling of nAChRs in freshly isolated cochlear hair cells from postnatal day P1 and P10 rat pups. "
Gene products: Chrna9

Annotated activities:
1. activity of Chrna9 [PMID 18420419]
   occurs in: postsynaptic specialization membrane (part of cholinergic synapse (part of cochlea)) [PMID 18420419]